Pathway figure: Transient Receptor Potential Channels: Important Players in Ocular Pain and Dry Eye Disease
Paper: Transient Receptor Potential Channels: Important Players in Ocular Pain and Dry Eye Disease. Darine Fakih, et al. Pharmaceutics. 2022 Sep;14(9):1859. PMC9506338, F1

Caption: The ocular sensory pathway. “Adapted with the permission from [] copyright 2022 Elsevier, Melik Parsadaniantz”, first-order neuron: corneal nerve endings present their cell body in the TG and synapse at TBSC levels (red). Second-order neuron connects to contralateral pathways and synapse in the thalamus. At the end, third-order neuron transfers the information to paralimbic region and somatosensory cortex. Corneal epithelium nerve terminals. Corneal nociceptors and cold thermoreceptor and their transducing channels. Percent of corneal mice nociceptors and cold thermoreceptors. Image Adapted with the permission from [] copyright 2022 IOVS, Melik Parsadaniantz”.
